Organism: Rattus norvegicus

Receptors in cell-cell communication lists:
Nfasc (Neurofascin): listed by ConnectomeDB2025; PMID 11839274

Ligand: Cntnap1
Protein name: Contactin-associated protein 1